Reciprocal regulation of the mitochondrial dynamics machinery by the mitogen activated protein kinase (MAPK) and phosphoinositide 3-kinase (PI3K)/protein kinase B (Akt) signaling pathways
The Interplay between Oncogenic Signaling Networks and Mitochondrial Dynamics. Sarbajeet Nagdas, et al. Antioxidants (Basel). 2017 Jun;6(2):33. PMC5488013, Figure 2

The reciprocal regulation of the mitochondrial dynamics machinery by the mitogen activated protein kinase (MAPK) and phosphoinositide 3-kinase (PI3K)/protein kinase B (Akt) signaling pathways. The activated MAPK pathway promotes mitochondrial fission by activating Drp1 as well as inhibiting Mfn1 activity. Conversely, Mfn1 has been shown to interact with Ras while Mfn2 has been shown to interact with either Ras or Raf; these interactions have been shown to inhibit MAPK activity and some of its physiological consequences. Activated Akt can directly phosphorylate and activate Drp1 and promote mitochondrial fission. Additionally, Mfn2 can interact with the mammalian target of rapamycin complex 2 (mTORC2) complex, via interactions with rapamycin-insensitive companion of mTOR (RICTOR), which inhibits PI3K/Akt activity.
